NADH dehydrogenase [ubiquinone] 1 alpha subcomplex subunit 13 (gene NDUFA13, UniProt Q9P0J0, HMDBP00190, locus 19p13.2); also called CI-B16.6, Cell death regulatory protein GRIM-19, Complex I-B16.6, GRIM-19, Gene associated with retinoic and IFN-induced mortality 19 protein, Gene associated with retinoic and interferon-induced mortality 19 protein, NADH-ubiquinone oxidoreductase B16.6 subunit

Organism: Homo sapiens
Type: enzyme
Location: Nucleus; Single-pass membrane protein; Mitochondrion inner membrane; Matrix side
General function: Involved in ATP binding
Specific function: Accessory subunit of the mitochondrial membrane respiratory chain NADH dehydrogenase (Complex I), that is believed not to be involved in catalysis. Complex I functions in the transfer of electrons from NADH to the respiratory chain. The immediate electron acceptor for the enzyme is believed to be ubiquinone. Involved in the interferon/all-trans-retinoic acid (IFN/RA) induced cell death. This apoptotic activity is inhibited by interaction with viral IRF1. Prevents the transactivation of STAT3 target genes. May play a role in CARD15-mediated innate mucosal responses and serve to regulate intestinal epithelial cell responses to microbes
Domains: GRIM-19 (PF06212)

Associated metabolites
NADH; Sulfide; Fe2+; NAD; FAD; QH2; Ubiquinone-1; Ubiquinone-2

References
PMID 15489334, PMID 10931946, PMID 12611891, PMID 10924506, PMID 10810093, PMID 12163600, PMID 12628925, PMID 12867595, PMID 15367666, PMID 15059901, PMID 15753091, PMID 15841082